A drug

Properties
- Source: Elettaria cardamomum
- Component: Terpinyl acetate, alpha-pinene, 1,8-Cineole, Linalool, Nerolidol, Fatty oil, DL-alpha-Terpineol, beta-Terpineol, gamma-Terpineol, d-Limonene, Mn

Efficacy
- Stomachic

The drug described above: Cardamon (JP18)
KEGG drug D03404
Also called: Cardamom seed (NF); Cardamon (TN)

Classification
- Therapeutic category of drugs in Japan > 5  Crude drugs and Chinese medicine formulations > 51  Crude drugs > 510  Crude drugs > 5100  Crude drugs
- Risk category of Japanese OTC drugs > Third-class OTC drugs > Crude drugs > Cardamon
- Traditional Chinese Medicine in Japan > Crude drugs > Drugs for dampness > Drugs for resolving dampness
- Crude drugs > Monocot plants > Zingiberaceae (ginger family)
- Drugs listed in the Japanese Pharmacopoeia > Crude drugs

Comment
- Zingiberaceae (ginger family) Cardamom seed and fruit
- Major component: Terpinyl acetate
- Therapeutic category: 5100
- Product: D03404<JP>

Cross-references
- PubChem: 17397544
